IFNGR1 (interferon gamma receptor 1)
Homo sapiens, CollecTRI2

Regulator class: other regulator or complex
Content: signed links from curated resources and from text mining of abstracts (ExTRI2); counts in brackets are statements of an increase or a decrease

Activated targets (1):
- BACE1 (beta-secretase 1): GOA
